Relations of Homo sapiens OR2T2 in Comparative Toxicogenomics Database, through Pathway Commons

OR2T2 is affected by Resveratrol [PMID 23557933]; aflatoxin B1 [PMID 27153756].